N-Ribosylnicotinamide (cpd02016) in ModelSEED biochemistry

formula C11H15N2O5, charge 1, mass 255.0; SMILES NC(=O)c1ccc[n+]([C@@H]2O[C@H](CO)[C@@H](O)[C@H]2O)c1; InChIKey JLEBZPBDRKPWTD-TURQNECASA-O

Synonyms: 1-(beta-D ribofuranosyl)nicotinamide; 1-(beta-D-Ribofuranosyl)nicotinamide; 3-carbamoyl-1-beta-D-ribofuranosylpyridinium; N-ribosyl-nicotinamide; Nicotinamide riboside; Nicotinamide-beta-riboside; beta-nicotinamide D-riboside; nicotinamide ribonucleoside

KEGG C03150; MetaCyc NICOTINAMIDE_RIBOSE; ChEBI 15927; BiGG rnam

Formed in:
- H2O + Nicotinamide ribonucleotide <=> Phosphate + N-Ribosylnicotinamide (rxn01670, EC 3.1.3.5)
- H+ + Chinone + Reduced nicotinamide riboside => Quinol + N-Ribosylnicotinamide (rxn07252, EC 1.10.99.2)
- H+ + Reduced nicotinamide riboside + Quinones <=> N-Ribosylnicotinamide + Reduced-Quinones (rxn17001, EC 1.10.99.2)
- N-Ribosylnicotinamide [outside] <=> N-Ribosylnicotinamide [inside] (rxn29221)
- H+ + Vitamin K1 + Reduced nicotinamide riboside <=> N-Ribosylnicotinamide + Phytonadiol (rxn35608, EC 1.10.99.2)
- Reduced nicotinamide riboside + p-Benzosemiquinone <=> Quinol + N-Ribosylnicotinamide (rxn35609, EC 1.10.99.2)
- H+ + Reduced nicotinamide riboside + 2-Demethylmenaquinone 8 <=> N-Ribosylnicotinamide + 2-Demethylmenaquinol 8 (rxn35610, EC 1.10.99.2)
- H+ + Demethylphylloquinone + Reduced nicotinamide riboside <=> N-Ribosylnicotinamide + 3-phytyl-1,4-naphtoquinol (rxn35611, EC 1.10.99.2)
- H+ + Reduced nicotinamide riboside + Ubiquinone-8 => N-Ribosylnicotinamide + Ubiquinol-8 (rxn35612, EC 1.10.99.2)
- H+ + Ubiquinone-9 + Reduced nicotinamide riboside => N-Ribosylnicotinamide + ubiquinol(9) (rxn35613, EC 1.10.99.2)
- H+ + Ubidecarenone + Reduced nicotinamide riboside => N-Ribosylnicotinamide + ubiquinol(10) (rxn35614, EC 1.10.99.2)
- H2O [inside] + ATP [inside] + N-Ribosylnicotinamide [outside] => ADP [inside] + Phosphate [inside] + H+ [inside] + N-Ribosylnicotinamide [inside] (rxn39017)
- H+ [outside] + N-Ribosylnicotinamide [outside] <=> H+ [inside] + N-Ribosylnicotinamide [inside] (rxn39019)
- Reduced nicotinamide riboside + C15602 <=> N-Ribosylnicotinamide + p-Hydroquinone (rxn39807)
- H+ + Reduced nicotinamide riboside + Quinones <=> N-Ribosylnicotinamide (rxn41993, EC 1.10.5.1)
- H+ + Reduced nicotinamide riboside + a_quinone <=> N-Ribosylnicotinamide + a quinol (rxn48751)
Consumed in:
- H2O + N-Ribosylnicotinamide => H+ + D-Ribose + Nicotinamide (rxn00942, EC 3.2.2.1)
- Phosphate + N-Ribosylnicotinamide <=> H+ + Nicotinamide + Ribose 1-phosphate (rxn01646, EC 2.4.2.1)
- ATP + N-Ribosylnicotinamide <=> ADP + H+ + Nicotinamide ribonucleotide (rxn01671, EC 2.7.1.22)
- H2O + N-Ribosylnicotinamide => H+ + Nicotinamide + beta-D-Ribofuranose (rxn15165, EC 3.2.2.-, 3.2.2.1)
- H2O + N-Ribosylnicotinamide => H+ + Nicotinamide + RIBOSE (rxn24927, EC 3.2.2.-)
- H2O + N-Ribosylnicotinamide <=> H+ + Nicotinamide + Ribose (rxn30964)